EC 1.8.1.9: thioredoxin-disulfide reductase (BRENDA) (part 21 of 22)

Names used (continued):
- thioredoxin reductase; further papers [Ruggiero 2009, Du 2009, Wang 2009, Hishinuma 2008, Chew 2010, Ballal 2010, Araie 2008, Potter 2009, Banerjee 2009, Greetham 2009, Hondal 2011, Holmgren 2010, Turanov 2010a, Singh 2009, Wagner 2010, Sorrentino 2011, Machida 2009, Javvadi 2010, Vergara 2010, Carvalho 2011, Myers 2009, Prast-Nielsen 2010, Kapoor 2009, Rigobello 2010, Turanov 2010b]
- thioredoxin reductase; further papers [Yan 2009, Hudson 2010, Negri 2010, McCarver 2014, Kashima 2003, Jung 2020, Shoor 2021, Cao 2020]
- thioredoxin reductase 1; Homo sapiens, Mus musculus, Rattus norvegicus, Saccharomyces cerevisiae, Apis cerana cerana, Chironomus riparius [Rundlof 2004, Urig 2006, Sohn 2007, Kabuyama 2008, Sroka 2007, Kiermayer 2007, Park 2008, Rundloef 2007, Meplan 2007, Cunnea 2007, Dammeyer 2008, Fritz-Wolf 2007, Yoo 2007, Zhang 2008b, Volonte 2009, Rengby 2009, Eriksson 2009, Cheng 2009, Singh 2008, Liu 2009, Stoner 2009, Yang 2010a, Mandal 2010, Lo 2009, Nair 2012]
- thioredoxin reductase 2; Mus musculus [Geisberger 2007, Kiermayer 2007]
- thioredoxin reductase-1; Anopheles gambiae, Drosophila melanogaster, Rattus norvegicus, Homo sapiens, Mus musculus [Bauer 2003a, Bauer 2003b, Conterato 2007, Watson 2008, Inarrea 2007, Bondareva 2007, Reyes 2008, Tibodeau 2009, Damdimopoulou 2009]
- thioredoxin reductase1; Mus musculus [Hintze 2007]
- TON_1603; Thermococcus onnurineus [Choi 2016, Jung 2020]
- TR; Escherichia coli, Bos taurus, Homo sapiens, Mus musculus, Rattus norvegicus, Caenorhabditis elegans [Lundström 1990, Schallreuter 1989a, Schallreuter 1989b, Prongay 1989, Oblong 1993, Arner 1995, Sun 2001, Lundstroem-Ljung 1995, Watabe 1999, Lacey 2006, Eckenroth 2006, Arbones-Mainar 2007]
- TR1; Homo sapiens, Mus musculus [Turanov 2006, Yoo 2007, Snider 2010]
- TR1 (isoform); Mus musculus, Homo sapiens, Rattus norvegicus [Turanov 2010a, Turanov 2010b]
- TR2; Caenorhabditis elegans [Lacey 2008]
- TR2 (isoform); Mus musculus, Homo sapiens, Rattus norvegicus [Turanov 2010b]
- TR3; Mus musculus [Turanov 2006, Lacey 2008]
- TR3 (isoform); Mus musculus, Rattus norvegicus [Turanov 2010b]
- TR3 (testes-specific isoform); Mus musculus, Homo sapiens, Rattus norvegicus [Turanov 2010a]
- TRase; Cereibacter sphaeroides [Clement-Metral 1986]
- TrR; Escherichia coli, Mus musculus [Wang 1996, Reynolds 2000, Moskovitz 2007]
- Trr1; Saccharomyces cerevisiae [Oliveira 2005, Zhang 2009, Stoner 2009]
- Trr1 (isoform); Saccharomyces cerevisiae [Zhang 2009]
- TRR2; Homo sapiens, Saccharomyces cerevisiae [Cao 2007, Greetham 2009]
- TRR2 (isoform); Saccharomyces cerevisiae [Zhang 2009]
- Trx1; Homo sapiens, Rattus norvegicus [Reyes 2008, Wang 2013]
- Trx3 (isoform); Saccharomyces cerevisiae [Zhang 2009]
- TrxB; Brevibacillus choshinensis, Pseudomonas putida, Neisseria gonorrhoeae, Leptospira interrogans serovar Copenhageni, Leptospira biflexa serovar Patoc [Tanaka 2004, Hishinuma 2008, Potter 2009, Sasoni 2016]
- TrxB1; Helicobacter pylori, Aliarcobacter butzleri [Kaakoush 2007]
- TrxB2; Helicobacter pylori [Kaakoush 2007]
- TrxR; Rattus norvegicus, Drosophila melanogaster, Mus musculus, Homo sapiens, Plasmodium falciparum, Escherichia coli, Fasciola hepatica, Mycobacterium tuberculosis, Saccharolobus solfataricus, Deinococcus radiodurans, Chlorocebus aethiops, Helicobacter pylori, Sus scrofa, Bos taurus, Saccharomyces cerevisiae, Acidithiobacillus ferrooxidans, Plasmodium berghei, Entamoeba histolytica, Deinococcus radiophilus, Methanosarcina acetivorans, Meleagris gallopavo, Thermococcus onnurineus, Bacillus cereus, Staphylococcus aureus [Zhong 2000, Gromer 2002, Van den Berg 2001, Missirlis 2002, Gorlatov 1999, Fernandes 2005, Maggioli 2004, Akif 2005, Ruggiero 2005, Obiero 2006, Andricopulo 2006, Lu 2006, Cassidy 2006, Johansson 2006, Fang 2006, Fang 2005, Gray 2007, Powis 2006, Kang 2006, Biterova 2005, Wang 2007, Gustafsson 2007, Hu 2007, Qiu 2008, Liu 2008]
- TrxR; further papers [Zhang 2008a, Chew 2008, Trandafir 2007, Sordillo 2007, Peng 2008, Anestal 2008, Huang 2008, Zhang 2009, Wang 2009, Chew 2010, Banerjee 2009, Holmgren 2010, Singh 2009, Wagner 2010, Carvalho 2011, Myers 2009, Kapoor 2009, Yan 2009, Negri 2010, Kapoor 2011, Arias 2012, Seo 2010, de Freitas 2011, McCarver 2014, Parrilha 2014]
- TrxR; further papers [Temel 2017, Jung 2020, Shoor 2021, Ren 2018, Liao 2017]
- TrxR-1(cyto); Drosophila melanogaster [Missirlis 2002]
- TrxR-1(mito); Drosophila melanogaster [Missirlis 2002]

References:
[Lundström 1990] Lundström, J.; Holmgren, A. Protein disulfide-isomerase is a substrate for thioredoxin reductase and has thioredoxin-like activity (1990), J. Biol. Chem., 265, 9114-9120.
[Schallreuter 1989a] Schallreuter, K.U.; Wood, J.M. Calcium regulates thioredoxin reductase in human metastatic melanoma (1989), Biochim. Biophys. Acta, 997, 242-247.
[Schallreuter 1989b] Schallreuter, K.U.; Pittelkow, M.R.; Wood, J.M. EF-Hands calcium binding regulates the thioredoxin reductase/thioredoxin electron transfer in human keratinocytes (1989), Biochem. Biophys. Res. Commun., 162, 1311-1316.
[Prongay 1989] Prongay, A.J.; Engelke, D.R.; Williams, C.H. Characterization of two active site mutations of thioredoxin reductase from Escherichia coli [published erratum appears in J Biol Chem 1989 Jul 15;264(20):12113] (1989), J. Biol. Chem., 264, 2656-2664.
[Clement-Metral 1986] Clement-Metral, J.D.; Höög, J.O.; Holmgren, A. Characterization of the thioredoxin system in the facultative phototroph Rhodobacter sphaeroides Y [published erratum appears in Eur J Biochem 1987 May 4;164(3):713] (1986), Eur. J. Biochem., 161, 119-126.
[Oblong 1993] Oblong, J.E.; Gasdaska, P.Y.; Sherrill, K.; Powis, G. Purification of human thioredoxin reductase: properties and characterization by absorption and circular dichroism spectroscopy (1993), Biochemistry, 32, 7271-7277.
[Wang 1996] Wang, P.F.; Veine, D.M.; Ahn, S.H.; Williams, C.H., Jr. A stable mixed disulfide between thioredoxin reductase and its substrate, thioredoxin: preparation and characterization (1996), Biochemistry, 35, 4812-4819.
[Arner 1995] Arner, E.S.J.; Bjoernstedt, M.; Holmgren, A. 1-Chloro-2,4-dinitrobenzene is an irreversible inhibitor of human thioredoxin reductase. Loss of thioredoxin disulfide reductase activity is accompanied by a large increase in NADPH oxidase activity (1995), J. Biol. Chem., 270, 3479-3482.
[Zhong 2000] Zhong, L.; Holmgren, A. Essential role of selenium in the catalytic activities of mammalian thioredoxin reductase revealed by characterization of recombinant enzymes with selenocysteine mutations (2000), J. Biol. Chem., 275, 18121-18128.
[Sun 2001] Sun, Q.A.; Zappacosta, F.; Factor, V.M.; Wirth, P.J.; Hatfield, D.L.; Gladyshev, V.N. Heterogeneity within animal thioredoxin reductases. Evidence for alternative first exon splicing (2001), J. Biol. Chem., 276, 3106-3114.
[Gromer 2002] Gromer, S.; Gross, J.H. Methylseleninate is a substrate rather than an inhibitor of mammalian thioredoxin reductase: implications for the antitumor effects of selenium (2002), J. Biol. Chem., 277, 9701-9706.
[Van den Berg 2001] Van den Berg, P.A.W.; Mulrooney, S.B.; Gobets, B.; van Stokkum, I.H.M.; van Hoek, A.; Williams, C.H., Jr.; Visser, A.J.W.G. Exploring the conformational equilibrium of E. coli thioredoxin reductase: characterization of two catalytically important states by ultrafast flavin fluorescence spectroscopy (2001), Protein Sci., 10, 2037-2049.
[Missirlis 2002] Missirlis, F.; Ulschmid, J.K.; Hirosawa-Takamori, M.; Gronke, S.; Schafer, U.; Becker, K.; Phillips, J.P.; Jackle, H. Mitochondrial and cytoplasmic thioredoxin reductase variants encoded by a single Drosophila gene are both essential for viability (2002), J. Biol. Chem., 277, 11521-11526.
[Reynolds 2000] Reynolds, C.M.; Poole, L.B. Attachment of the N-terminal domain of Salmonella typhimurium AhpF to Escherichia coli thioredoxin reductase confers AhpC reductase activity but does not affect thioredoxin reductase activity (2000), Biochemistry, 39, 8859-8869.
[Lundstroem-Ljung 1995] Lundstroem-Ljung, J.; Birnbach, U.; Rupp, K.; Soeling, H.D.; Holmgren, A. Two resident ER-proteins, CaBP1 and CaBP2, with thioredoxin domains, are substrates for thioredoxin reductase: comparison with protein disulfide isomerase (1995), FEBS Lett., 357, 305-308.
[Watabe 1999] Watabe, S.; Makino, Y.; Ogawa, K.; Hiroi, T.; Yamamoto, Y.; Takahashi, S.Y. Mitochondrial thioredoxin reductase in bovine adrenal cortex its purification, properties, nucleotide/amino acid sequences, and identification of selenocysteine (1999), Eur. J. Biochem., 264, 74-84.
[Gorlatov 1999] Gorlatov, S.N.; Stadtman, T.C. Human selenium-dependent thioredoxin reductase from HeLa cells: properties of forms with differing heparin affinities (1999), Arch. Biochem. Biophys., 369, 133-142.
[Bauer 2003a] Bauer, H.; Gromer, S.; Urbani, A.; Schnölzer, M.; Schirmer, R.H.; Müller, H.M. Thioredoxin reductase from the malaria mosquito Anopheles gambiae (2003), Eur. J. Biochem., 270, 4272-4281.
[Rundlof 2004] Rundlof, A.K.; Janard, M.; Miranda-Vizuete, A.; Arner, E.S.J. Evidence for intriguingly complex transcription of human thioredoxin reductase 1 (2004), Free Radic. Biol. Med., 36, 641-656.
[Bauer 2003b] Bauer, H.; Massey, V.; Arscott, L.D.; Schirmer, R.H.; Ballou, D.P.; Williams, C.H., Jr. The mechanism of high Mr thioredoxin reductase from Drosophila melanogaster (2003), J. Biol. Chem., 278, 33020-33028.
[Fernandes 2005] Fernandes, A.P.; Fladvad, M.; Berndt, C.; Andresen, C.; Lillig, C.H.; Neubauer, P.; Sunnerhagen, M.; Holmgren, A.; Vlamis-Gardikas, A. A novel monothiol glutaredoxin (GRX4) from Escherichia coli can serve as a substrate for thioredoxin reductase (2005), J. Biol. Chem., 280, 24544-24552.
[Maggioli 2004] Maggioli, G.; Piacenza, L.; Carambula, B.; Carmona, C. Purification, characterization, and immunolocalization of a thioredoxin reductase from adult (2004), J. Parasitol., 90, 205-211.
[Tanaka 2004] Tanaka, R.; Kosugi, K.; Mizukami, M.; Ishibashi, M.; Tokunaga, H.; Tokunaga, M. Expression and purification of thioredoxin (TrxA) and thioredoxin reductase (TrxB) from Brevibacillus choshinensis (2004), Protein Expr. Purif., 37, 385-391.
[Akif 2005] Akif, M.; Suhre, K.; Verma, C.; Mande, S.C. Conformational flexibility of Mycobacterium tuberculosis thioredoxin reductase: crystal structure and normal-mode analysis (2005), Acta Crystallogr. Sect. D, D61, 1603-1611.
[Oliveira 2005] Oliveira, M.A.; Discola, K.F.; Alves, S.V.; Barbosa, J.A.; Medrano, F.J.; Netto, L.E.; Guimaraes, B.G. Crystallization and preliminary X-ray diffraction analysis of NADPH-dependent thioredoxin reductase I from Saccharomyces cerevisiae (2005), Acta Crystallogr. Sect. F, 61, 387-390.
[Ruggiero 2005] Ruggiero, A.; Ruocco, M.R.; Grimaldi, P.; Arcari, P.; Masullo, M.; Zagari, A.; Vitagliano, L. Crystallization and preliminary X-ray crystallographic analysis of Sulfolobus solfataricus thioredoxin reductase (2005), Acta Crystallogr. Sect. F, 61, 906-909.
[Obiero 2006] Obiero, J.; Bonderoff, S.A.; Goertzen, M.M.; Sanders, D.A. Expression, purification, crystallization and preliminary X-ray crystallographic studies of Deinococcus radiodurans thioredoxin reductase (2006), Acta Crystallogr. Sect. F, 62, 757-760.
[Lacey 2006] Lacey, B.M.; Hondal, R.J. Characterization of mitochondrial thioredoxin reductase from C. elegans (2006), Biochem. Biophys. Res. Commun., 346, 629-636.
[Eckenroth 2006] Eckenroth, B.; Harris, K.; Turanov, A.A.; Gladyshev, V.N.; Raines, R.T.; Hondal, R.J. Semisynthesis and characterization of mammalian thioredoxin reductase (2006), Biochemistry, 45, 5158-5170.
[Andricopulo 2006] Andricopulo, A.D.; Akoachere, M.B.; Krogh, R.; Nickel, C.; McLeish, M.J.; Kenyon, G.L.; Arscott, L.D.; Williams, C.H.; Davioud-Charvet, E.; Becker, K. Specific inhibitors of Plasmodium falciparum thioredoxin reductase as potential antimalarial agents (2006), Bioorg. Med. Chem. Lett., 16, 2283-2292.
[Lu 2006] Lu, J.; Papp, L.V.; Fang, J.; Rodriguez-Nieto, S.; Zhivotovsky, B.; Holmgren, A. Inhibition of Mammalian thioredoxin reductase by some flavonoids: implications for myricetin and quercetin anticancer activity (2006), Cancer Res., 66, 4410-4418.
[Cassidy 2006] Cassidy, P.B.; Edes, K.; Nelson, C.C.; Parsawar, K.; Fitzpatrick, F.A.; Moos, P.J. Thioredoxin reductase is required for the inactivation of tumor suppressor p53 and for apoptosis induced by endogenous electrophiles (2006), Carcinogenesis, 27, 2538-2549.
[Urig 2006] Urig, S.; Lieske, J.; Fritz-Wolf, K.; Irmler, A.; Becker, K. Truncated mutants of human thioredoxin reductase 1 do not exhibit glutathione reductase activity (2006), FEBS Lett., 580, 3595-3600.
[Johansson 2006] Johansson, L.; Arscott, L.D.; Ballou, D.P.; Williams, C.H.; Arner, E.S. Studies of an active site mutant of the selenoprotein thioredoxin reductase: the Ser-Cys-Cys-Ser motif of the insect orthologue is not sufficient to replace the Cys-Sec dyad in the mammalian enzyme (2006), Free Radic. Biol. Med., 41, 649-656.
[Fang 2006] Fang, J.; Holmgren, A. Inhibition of thioredoxin and thioredoxin reductase by 4-hydroxy-2-nonenal in vitro and in vivo (2006), J. Am. Chem. Soc., 128, 1879-1885.
[Fang 2005] Fang, J.; Lu, J.; Holmgren, A. Thioredoxin reductase is irreversibly modified by curcumin: a novel molecular mechanism for its anticancer activity (2005), J. Biol. Chem., 280, 25284-25290.
[Turanov 2006] Turanov, A.A.; Su, D.; Gladyshev, V.N. Characterization of alternative cytosolic forms and cellular targets of mouse mitochondrial thioredoxin reductase (2006), J. Biol. Chem., 281, 22953-22963.
[Gray 2007] Gray, J.P.; Heck, D.E.; Mishin, V.; Smith, P.J.; Hong, J.Y.; Thiruchelvam, M.; Cory-Slechta, D.A.; Laskin, D.L.; Laskin, J.D. Paraquat increases cyanide-insensitive respiration in murine lung epithelial cells by activating an NAD(P)H: paraquat oxidoreductase: Identification of the enzyme as thioredoxin reductase (2007), J. Biol. Chem., 282, 7939-7949.
[Powis 2006] Powis, G.; Wipf, P.; Lynch, S.M.; Birmingham, A.; Kirkpatrick, D.L. Molecular pharmacology and antitumor activity of palmarumycin-based inhibitors of thioredoxin reductase (2006), Mol. Cancer Ther., 5, 630-636.
[Kang 2006] Kang, H.J.; Hong, S.M.; Kim, B.C.; Park, E.H.; Ahn, K.; Lim, C.J. Effects of heterologous expression of thioredoxin reductase on the level of reactive oxygen species in COS-7 cells (2006), Mol. Cell, 22, 113-118.
[Biterova 2005] Biterova, E.I.; Turanov, A.A.; Gladyshev, V.N.; Barycki, J.J. Crystal structures of oxidized and reduced mitochondrial thioredoxin reductase provide molecular details of the reaction mechanism (2005), Proc. Natl. Acad. Sci. USA, 102, 15018-15023.
[Wang 2007] Wang, X.; Zhang, J.; Xu, T. Cyclophosphamide as a potent inhibitor of tumor thioredoxin reductase in vivo (2007), Toxicol. Appl. Pharmacol., 218, 88-95.
[Gustafsson 2007] Gustafsson, T.N.; Sandalova, T.; Lu, J.; Holmgren, A.; Schneider, G. High-resolution structures of oxidized and reduced thioredoxin reductase from Helicobacter pylori (2007), Acta Crystallogr. Sect. D, 63, 833-843.
[Kaakoush 2007] Kaakoush, N.O.; Sterzenbach, T.; Miller, W.G.; Suerbaum, S.; Mendz, G.L. Identification of disulfide reductases in Campylobacterales: a bioinformatics investigation (2007), Antonie van Leeuwenhoek, 92, 429-441.
[Conterato 2007] Conterato, G.M.; Augusti, P.R.; Somacal, S.; Einsfeld, L.; Sobieski, R.; Torres, J.R.; Emanuelli, T. Effect of lead acetate on cytosolic thioredoxin reductase activity and oxidative stress parameters in rat kidneys (2007), Basic Clin. Pharmacol. Toxicol., 101, 96-100.
[Sohn 2007] Sohn, K.C.; Jang, S.; Choi, D.K.; Lee, Y.S.; Yoon, T.J.; Jeon, E.K.; Kim, K.H.; Seo, Y.J.; Lee, J.H.; Park, J.K.; Kim, C.D. Effect of thioredoxin reductase 1 on glucocorticoid receptor activity in human outer root sheath cells (2007), Biochem. Biophys. Res. Commun., 356, 810-815.
[Kabuyama 2008] Kabuyama, Y.; Kitamura, T.; Yamaki, J.; Homma, M.K.; Kikuchi, S.; Homma, Y. Involvement of thioredoxin reductase 1 in the regulation of redox balance and viability of rheumatoid synovial cells (2008), Biochem. Biophys. Res. Commun., 367, 491-496.
[Watson 2008] Watson, W.H.; Heilman, J.M.; Hughes, L.L.; Spielberger, J.C. Thioredoxin reductase-1 knock down does not result in thioredoxin-1 oxidation (2008), Biochem. Biophys. Res. Commun., 368, 832-836.
[Inarrea 2007] Inarrea, P.; Moini, H.; Han, D.; Rettori, D.; Aguilo, I.; Alava, M.A.; Iturralde, M.; Cadenas, E. Mitochondrial respiratory chain and thioredoxin reductase regulate intermembrane Cu,Zn-superoxide dismutase activity: implications for mitochondrial energy metabolism and apoptosis (2007), Biochem. J., 405, 173-179.
[Sroka 2007] Sroka, J.; Antosik, A.; Czyz, J.; Nalvarte, I.; Olsson, J.M.; Spyrou, G.; Madeja, Z. Overexpression of thioredoxin reductase 1 inhibits migration of HEK-293 cells (2007), Biol. Cell, 99, 677-687.
[Hu 2007] Hu, Y.; Urig, S.; Koncarevic, S.; Wu, X.; Fischer, M.; Rahlfs, S.; Mersch-Sundermann, V.; Becker, K. Glutathione- and thioredoxin-related enzymes are modulated by sulfur-containing chemopreventive agents (2007), Biol. Chem., 388, 1069-1081.
[Geisberger 2007] Geisberger, R.; Kiermayer, C.; Hoemig, C.; Conrad, M.; Schmidt, J.; Zimber-Strobl, U.; Brielmeier, M. B- and T-cell-specific inactivation of thioredoxin reductase 2 does not impair lymphocyte development and maintenance (2007), Biol. Chem., 388, 1083-1090.
[Kiermayer 2007] Kiermayer, C.; Michalke, B.; Schmidt, J.; Brielmeier, M. Effect of selenium on thioredoxin reductase activity in Txnrd1 or Txnrd2 hemizygous mice (2007), Biol. Chem., 388, 1091-1097.
[Qiu 2008] Qiu, X.; Liu, Z.; Shao, W.Y.; Liu, X.; Jing, D.P.; Yu, Y.J.; An, L.K.; Huang, S.L.; Bu, X.Z.; Huang, Z.S.; Gu, L.Q. Synthesis and evaluation of curcumin analogues as potential thioredoxin reductase inhibitors (2008), Bioorg. Med. Chem., 16, 8035-8041.
[Liu 2008] Liu, Z.; Du, Z.Y.; Huang, Z.S.; Lee, K.S.; Gu, L.Q. Inhibition of thioredoxin reductase by curcumin analogs (2008), Biosci. Biotechnol. Biochem., 72, 2214-2218.
[Zhang 2008a] Zhang, J.; Wang, X.; Lu, H. Amifostine increases cure rate of cisplatin on ascites hepatoma 22 via selectively protecting renal thioredoxin reductase (2008), Cancer Lett., 260, 127-136.
[Park 2008] Park, S.M.; Jung, J.S.; Jang, M.S.; Kang, K.S.; Kang, S.K. Transforming growth factor-beta1 regulates the fate of cultured spinal cord-derived neural progenitor cells (2008), Cell Prolif., 41, 248-264.
[Rundloef 2007] Rundloef, A.; Fernandes, A.P.; Selenius, M.; Babic, M.; Shariatgorji, M.; Nilsonne, G.; Ilag, L.L.; Dobra, K.; Bjoernstedt, M. Quantification of alternative mRNA species and identification of thioredoxin reductase 1 isoforms in human tumor cells (2007), Differentiation, 75, 123-132.
[Meplan 2007] Meplan, C.; Crosley, L.K.; Nicol, F.; Beckett, G.J.; Howie, A.F.; Hill, K.E.; Horgan, G.; Mathers, J.C.; Arthur, J.R.; Hesketh, J.E. Genetic polymorphisms in the human selenoprotein P gene determine the response of selenoprotein markers to selenium supplementation in a gender-specific manner (the SELGEN study) (2007), FASEB J., 21, 3063-3074.
[Chew 2008] Chew, E.H.; Lu, J.; Bradshaw, T.D.; Holmgren, A. Thioredoxin reductase inhibition by antitumor quinols: a quinol pharmacophore effect correlating to antiproliferative activity (2008), FASEB J., 22, 2072-2083.
[Bondareva 2007] Bondareva, A.A.; Capecchi, M.R.; Iverson, S.V.; Li, Y.; Lopez, N.I.; Lucas, O.; Merrill, G.F.; Prigge, J.R.; Siders, A.M.; Wakamiya, M.; Wallin, S.L.; Schmidt, E.E. Effects of thioredoxin reductase-1 deletion on embryogenesis and transcriptome (2007), Free Radic. Biol. Med., 43, 911-923.
[Moskovitz 2007] Moskovitz, J. Prolonged selenium-deficient diet in MsrA knockout mice causes enhanced oxidative modification to proteins and affects the levels of antioxidant enzymes in a tissue-specific manner (2007), Free Radic. Res., 41, 162-171.
[Trandafir 2007] Trandafir, F.; Hoogewijs, D.; Altieri, F.; Rivetti di Val Cervo, P.; Ramser, K.; Van Doorslaer, S.; Vanfleteren, J.R.; Moens, L.; Dewilde, S. Neuroglobin and cytoglobin as potential enzyme or substrate (2007), Gene, 398, 103-113.
[Cunnea 2007] Cunnea, P.; Fernandes, A.P.; Capitanio, A.; Eken, S.; Spyrou, G.; Bjoernstedt, M. Increased expression of specific thioredoxin family proteins; a pilot immunohistochemical study on human hepatocellular carcinoma (2007), Int. J. Immunopathol. Pharmacol., 20, 17-24.
[Hintze 2007] Hintze, K.J.; Katoh, Y.; Igarashi, K.; Theil, E.C. Bach1 repression of ferritin and thioredoxin reductase1 is heme-sensitive in cells and in vitro and coordinates expression with heme oxygenase1, beta-globin, and NADP(H) quinone (oxido) reductase1 (2007), J. Biol. Chem., 282, 34365-34371.
[Dammeyer 2008] Dammeyer, P.; Damdimopoulos, A.E.; Nordman, T.; Jimenez, A.; Miranda-Vizuete, A.; Arner, E.S. Induction of cell membrane protrusions by the N-terminal glutaredoxin domain of a rare splice variant of human thioredoxin reductase 1 (2008), J. Biol. Chem., 283, 2814-2821.
[Sordillo 2007] Sordillo, L.M.; OBoyle, N.; Gandy, J.C.; Corl, C.M.; Hamilton, E. Shifts in thioredoxin reductase activity and oxidant status in mononuclear cells obtained from transition dairy cattle (2007), J. Dairy Sci., 90, 1186-1192.
[Fritz-Wolf 2007] Fritz-Wolf, K.; Urig, S.; Becker, K. The structure of human thioredoxin reductase 1 provides insights into C-terminal rearrangements during catalysis (2007), J. Mol. Biol., 370, 116-127.
[Cao 2007] Cao, Z.; Bhella, D.; Lindsay, J.G. Reconstitution of the mitochondrial PrxIII antioxidant defence pathway: general properties and factors affecting PrxIII activity and oligomeric state (2007), J. Mol. Biol., 372, 1022-1033.
[Arbones-Mainar 2007] Arbones-Mainar, J.M.; Ross, K.; Rucklidge, G.J.; Reid, M.; Duncan, G.; Arthur, J.R.; Horgan, G.W.; Navarro, M.A.; Carnicer, R.; Arnal, C.; Osada, J.; de Roos, B. Extra virgin olive oils increase hepatic fat accumulation and hepatic antioxidant protein levels in APOE-/- mice (2007), J. Proteome Res., 6, 4041-4054.
[Peng 2008] Peng, Z.F.; Lan, L.X.; Zhao, F.; Li, J.; Tan, Q.; Yin, H.W.; Zeng, H.H. A novel thioredoxin reductase inhibitor inhibits cell growth and induces apoptosis in HL-60 and K562 cells (2008), J. Zhejiang Univ. Sci. B, 9, 16-21.
[Reyes 2008] Reyes, D.Y.; Zuber, P. Activation of transcription initiation by Spx: formation of transcription complex and identification of a Cis-acting element required for transcriptional activation (2008), Mol. Microbiol., 69, 765-779.
[Yoo 2007] Yoo, M.H.; Xu, X.M.; Carlson, B.A.; Patterson, A.D.; Gladyshev, V.N.; Hatfield, D.L. Targeting thioredoxin reductase 1 reduction in cancer cells inhibits self-sufficient growth and DNA replication (2007), PLoS ONE, 2, e1112.
[Anestal 2008] Anestal, K.; Prast-Nielsen, S.; Cenas, N.; Arner, E.S. Cell death by SecTRAPs: thioredoxin reductase as a prooxidant killer of cells (2008), PLoS ONE, 3, e1846.
[Zhang 2008b] Zhang, J.; Wang, H.; Peng, D.; Taylor, E.W. Further insight into the impact of sodium selenite on selenoenzymes: high-dose selenite enhances hepatic thioredoxin reductase 1 activity as a consequence of liver injury (2008), Toxicol. Lett., 176, 223-229.
[Huang 2008] Huang, H.H.; Arscott, L.D.; Ballou, D.P.; Williams, C.H. Function of Glu-469 in the acid-base catalysis of thioredoxin reductase from Drosophila melanogaster (2008), Biochemistry, 47, 12769-12776.
[Lacey 2008] Lacey, B.M.; Eckenroth, B.E.; Flemer, S.; Hondal, R.J. Selenium in thioredoxin reductase: a mechanistic perspective (2008), Biochemistry, 47, 12810-12821.
[Zhang 2009] Zhang, Z.; Bao, R.; Zhang, Y.; Yu, J.; Zhou, C.Z.; Chen, Y. Crystal structure of Saccharomyces cerevisiae cytoplasmic thioredoxin reductase Trr1 reveals the structural basis for species-specific recognition of thioredoxin (2009), Biochim. Biophys. Acta, 1794, 124-128.
[Ruggiero 2009] Ruggiero, A.; Masullo, M.; Ruocco, M.R.; Grimaldi, P.; Lanzotti, M.A.; Arcari, P.; Zagari, A.; Vitagliano, L. Structure and stability of a thioredoxin reductase from Sulfolobus solfataricus: a thermostable protein with two functions (2009), Biochim. Biophys. Acta, 1794, 554-562.
[Du 2009] Du, Y.; Wu, Y.; Cao, X.; Cui, W.; Zhang, H.; Tian, W.; Ji, M.; Holmgren, A.; Zhong, L. Inhibition of mammalian thioredoxin reductase by black tea and its constituents: implications for anticancer actions (2009), Biochimie, 91, 434-444.
[Wang 2009] Wang, Y.; Zhang, X.; Liu, Q.; Ai, C.; Mo, H.; Zeng, J. Expression, purification and molecular structure modeling of thioredoxin (Trx) and thioredoxin reductase (TrxR) from Acidithiobacillus ferrooxidans (2009), Curr. Microbiol., 59, 35-41.
[Volonte 2009] Volonte, D.; Galbiati, F. Inhibition of thioredoxin reductase 1 by caveolin 1 promotes stress-induced premature senescence (2009), EMBO Rep., 10, 1334-1340.
[Hishinuma 2008] Hishinuma, S.; Ohtsu, I.; Fujimura, M.; Fukumori, F. OxyR is involved in the expression of thioredoxin reductase TrxB in Pseudomonas putida (2008), FEMS Microbiol. Lett., 289, 138-145.
[Rengby 2009] Rengby, O.; Cheng, Q.; Vahter, M.; Joernvall, H.; Arner, E.S. Highly active dimeric and low-activity tetrameric forms of selenium-containing rat thioredoxin reductase 1 (2009), Free Radic. Biol. Med., 46, 893-904.
[Eriksson 2009] Eriksson, S.E.; Prast-Nielsen, S.; Flaberg, E.; Szekely, L.; Arner, E.S. High levels of thioredoxin reductase 1 modulate drug-specific cytotoxic efficacy (2009), Free Radic. Biol. Med., 47, 1661-1671.
[Chew 2010] Chew, E.H.; Nagle, A.A.; Zhang, Y.; Scarmagnani, S.; Palaniappan, P.; Bradshaw, T.D.; Holmgren, A.; Westwell, A.D. Cinnamaldehydes inhibit thioredoxin reductase and induce Nrf2: potential candidates for cancer therapy and chemoprevention (2010), Free Radic. Biol. Med., 48, 98-111.
[Ballal 2010] Ballal, A.; Manna, A.C. Control of thioredoxin reductase (trxB) transcription by SarA in Staphylococcus aureus (2010), J. Bacteriol., 192, 336-345.
[Araie 2008] Araie, H.; Suzuki, I.; Shiraiwa, Y. Identification and characterization of a selenoprotein, thioredoxin reductase, in a unicellular marine haptophyte alga, Emiliania huxleyi (2008), J. Biol. Chem., 283, 35329-35336.
[Cheng 2009] Cheng, Q.; Sandalova, T.; Lindqvist, Y.; Arner, E.S. Crystal structure and catalysis of the selenoprotein thioredoxin reductase 1 (2009), J. Biol. Chem., 284, 3998-4008.
[Potter 2009] Potter, A.J.; Kidd, S.P.; Edwards, J.L.; Falsetta, M.L.; Apicella, M.A.; Jennings, M.P.; McEwan, A.G. Thioredoxin reductase is essential for protection of Neisseria gonorrhoeae against killing by nitric oxide and for bacterial growth during interaction with cervical epithelial cells (2009), J. Infect. Dis., 199, 227-235.
[Banerjee 2009] Banerjee, A.K.; Arora, N.; Murty, U.S. Structural model of the Plasmodium falciparum thioredoxin reductase: a novel target for antimalarial drugs (2009), J. Vector Borne Dis., 46, 171-183.
[Greetham 2009] Greetham, D.; Grant, C.M. Antioxidant activity of the yeast mitochondrial one-Cys peroxiredoxin is dependent on thioredoxin reductase and glutathione in vivo (2009), Mol. Cell. Biol., 29, 3229-3240.
[Singh 2008] Singh, S.S.; Li, Y.; Ford, O.H.; Wrzosek, C.S.; Mehedint, D.C.; Titus, M.A.; Mohler, J.L. Thioredoxin reductase 1 expression and castration-recurrent growth of prostate cancer (2008), Transl. Oncol., 1, 153-157.
[Hondal 2011] Hondal, R.J.; Ruggles, E.L. Differing views of the role of selenium in thioredoxin reductase (2011), Amino Acids, 41, 73-89.
[Tibodeau 2009] Tibodeau, J.; Benson, L.; Isham, C.; Owen, W.; Bible, K. The anticancer agent chaetocin is a competitive substrate and inhibitor of thioredoxin reductase (2009), Antioxid. Redox Signal., 11, 1097-1106.
[Liu 2009] Liu, Z.B.; Shen, X. Thioredoxin reductase 1 upregulates MCP-1 release in human endothelial cells (2009), Biochem. Biophys. Res. Commun., 386, 703-708.
[Holmgren 2010] Holmgren, A.; Lu, J. Thioredoxin and thioredoxin reductase: current research with special reference to human disease (2010), Biochem. Biophys. Res. Commun., 396, 120-124.
[Turanov 2010a] Turanov, A.A.; Kehr, S.; Marino, S.M.; Yoo, M.H.; Carlson, B.A.; Hatfield, D.L.; Gladyshev, V.N. Mammalian thioredoxin reductase 1: roles in redox homoeostasis and characterization of cellular targets (2010), Biochem. J., 430, 285-293.
[Stoner 2009] Stoner, C.S.; Pearson, G.D.; Koc, A.; Merwin, J.R.; Lopez, N.I.; Merrill, G.F. Effect of thioredoxin deletion and p53 cysteine replacement on human p53 activity in wild-type and thioredoxin reductase null yeast (2009), Biochemistry, 48, 9156-9169.
[Damdimopoulou 2009] Damdimopoulou, P.E.; Miranda-Vizuete, A.; Arner, E.S.; Gustafsson, J.A.; Damdimopoulos, A.E. The human thioredoxin reductase-1 splice variant TXNRD1_v3 is an atypical inducer of cytoplasmic filaments and cell membrane filopodia (2009), Biochim. Biophys. Acta, 1793, 1588-1596.
[Singh 2009] Singh, D.V.; Misra, K. Curcuminoids as inhibitors of thioredoxin reductase: a receptor based pharmacophore study with distance mapping of the active site (2009), Bioinformation, 4, 187-192.
[Wagner 2010] Wagner, C.; Sudati, J.H.; Nogueira, C.W.; Rocha, J.B. In vivo and in vitro inhibition of mice thioredoxin reductase by methylmercury (2010), Biometals, 23, 1171-1177.
[Sorrentino 2011] Sorrentino, F.; Karioti, A.; Gratteri, P.; Rigobello, M.P.; Scutari, G.; Messori, L.; Bindoli, A.; Chioccioli, M.; Gabbiani, C.; Bergonzi, M.C.; Bilia, A.R. Hypericins and thioredoxin reductase: Biochemical and docking studies disclose the molecular basis for effective inhibition by naphthodianthrones (2011), Bioorg. Med. Chem., 19, 631-641.
[Machida 2009] Machida, T.; Kato, E.; Ishibashi, A.; Sato, J.; Kawasaki, S.; Niimura, Y.; Honjoh, K.; Miyamoto, T. Expression pattern of a chloroplast NADPH-dependent thioredoxin reductase in Chlorella vulgaris during hardening and its interaction with 2-Cys peroxiredoxin (2009), Biosci. Biotechnol. Biochem., 73, 695-701.
[Javvadi 2010] Javvadi, P.; Hertan, L.; Kosoff, R.; Datta, T.; Kolev, J.; Mick, R.; Tuttle, S.W.; Koumenis, C. Thioredoxin reductase-1 mediates curcumin-induced radiosensitization of squamous carcinoma cells (2010), Cancer Res., 70, 1941-1950.
[Vergara 2010] Vergara, E.; Casini, A.; Sorrentino, F.; Zava, O.; Cerrada, E.; Rigobello, M.P.; Bindoli, A.; Laguna, M.; Dyson, P.J. Anticancer therapeutics that target selenoenzymes: synthesis, characterization, in vitro cytotoxicity, and thioredoxin reductase inhibition of a series of gold(I) complexes containing hydrophilic phosphine ligands (2010), ChemMedChem, 5, 96-102.
[Yang 2010a] Yang, H.; Kang, M.; Guo, X.; Xu, B. Cloning, structural features, and expression analysis of the gene encoding thioredoxin reductase 1 from Apis cerana cerana (2010), Comp. Biochem. Physiol. B, 156, 229-236.
[Carvalho 2011] Carvalho, C.M.; Lu, J.; Zhang, X.; Arner, E.S.; Holmgren, A. Effects of selenite and chelating agents on mammalian thioredoxin reductase inhibited by mercury: implications for treatment of mercury poisoning (2011), FASEB J., 25, 370-381.
[Myers 2009] Myers, J.M.; Myers, C.R. The effects of hexavalent chromium on thioredoxin reductase and peroxiredoxins in human bronchial epithelial cells (2009), Free Radic. Biol. Med., 47, 1477-1485.
[Prast-Nielsen 2010] Prast-Nielsen, S.; Cebula, M.; Pader, I.; Arner, E.S. Noble metal targeting of thioredoxin reductase--covalent complexes with thioredoxin and thioredoxin-related protein of 14 kDa triggered by cisplatin (2010), Free Radic. Biol. Med., 49, 1765-1778.
[Mandal 2010] Mandal, P.K.; Seiler, A.; Perisic, T.; Koelle, P.; Banjac Canak, A.; Foerster, H.; Weiss, N.; Kremmer, E.; Lieberman, M.W.; Bannai, S.; Kuhlencordt, P.; Sato, H.; Bornkamm, G.W.; Conrad, M. System x(c)- and thioredoxin reductase 1 cooperatively rescue glutathione deficiency (2010), J. Biol. Chem., 285, 22244-22253.
[Lo 2009] Lo, Y.C.; Ko, T.P.; Su, W.C.; Su, T.L.; Wang, A.H. Terpyridine-platinum(II) complexes are effective inhibitors of mammalian topoisomerases and human thioredoxin reductase 1 (2009), J. Inorg. Biochem., 103, 1082-1092.
[Kapoor 2009] Kapoor, G.; Banyal, H.S. Glutathione reductase and thioredoxin reductase: novel antioxidant enzymes from Plasmodium berghei (2009), Korean J. Parasitol., 47, 421-424.
[Rigobello 2010] Rigobello, M.P.; Bindoli, A. Mitochondrial thioredoxin reductase purification, inhibitor studies, and role in cell signaling (2010), Methods Enzymol., 474, 109-122.
[Turanov 2010b] Turanov, A.A.; Hatfield, D.L.; Gladyshev, V.N. Characterization of protein targets of mammalian thioredoxin reductases (2010), Methods Enzymol., 474, 245-254.
[Yan 2009] Yan, C.; Shieh, B.; Reigan, P.; Zhang, Z.; Colucci, M.A.; Chilloux, A.; Newsome, J.J.; Siegel, D.; Chan, D.; Moody, C.J.; Ross, D. Potent activity of indolequinones against human pancreatic cancer: identification of thioredoxin reductase as a potential target (2009), Mol. Pharmacol., 76, 163-172.
[Hudson 2010] Hudson, A.L.; Sotirchos, I.M.; Davey, M.W. Substrate specificity of the mitochondrial thioredoxin reductase of the parasitic nematode Haemonchus contortus (2010), Parasitol. Res., 107, 487-493.
[Negri 2010] Negri, A.; Rodriguez-Larrea, D.; Marco, E.; Jimenez-Ruiz, A.; Sanchez-Ruiz, J.; Gago, F. Protein-protein interactions at an enzyme-substrate interface: Characterization of transient reaction intermediates throughout a full catalytic cycle of Escherichia coli thioredoxin reductase (2010), Proteins Struct. Funct. Bioinform., 78, 36-51.
[Kapoor 2011] Kapoor, G.; Banyal, H. Purification and characterization of Plasmodium berghei thioredoxin reductase (2011), Asian-australas. J. Anim. Sci., 5, 145-152.
[Snider 2010] Snider, G.; Grout, L.; Ruggles, E.L.; Hondal, R.J. Methaneseleninic acid is a substrate for truncated mammalian thioredoxin reductase: implications for the catalytic mechanism and redox signaling (2010), Biochemistry, 49, 10329-10338.
[Arias 2012] Arias, D.G.; Regner, E.L.; Iglesias, A.A.; Guerrero, S.A. Entamoeba histolytica thioredoxin reductase: molecular and functional characterization of its atypical properties (2012), Biochim. Biophys. Acta, 1820, 1859-1866.
[Nair 2012] Nair, P.M.; Choi, J. Characterization and transcriptional regulation of thioredoxin reductase 1 on exposure to oxidative stress inducing environmental pollutants in Chironomus riparius (2012), Comp. Biochem. Physiol. B, 161, 134-139.
[Seo 2010] Seo, H.J.; Lee, Y.N. Characterization of Deinococcus radiophilus thioredoxin reductase active with both NADH and NADPH (2010), J. Microbiol., 48, 637-643.
[de Freitas 2011] de Freitas, A.S.; Rocha, J.B. Diphenyl diselenide and analogs are substrates of cerebral rat thioredoxin reductase: a pathway for their neuroprotective effects (2011), Neurosci. Lett., 503, 1-5.
[McCarver 2014] McCarver, A.C.; Lessner, D.J. Molecular characterization of the thioredoxin system from Methanosarcina acetivorans (2014), FEBS J., 281, 4598-7611.
[Parrilha 2014] Parrilha, G.L.; Ferraz, K.S.; Lessa, J.A.; de Oliveira, K.N.; Rodrigues, B.L.; Ramos, J.P.; Souza-Fagundes, E.M.; Ott, I.; Beraldo, H. Metal complexes with 2-acetylpyridine-N(4)-orthochlorophenylthiosemicarbazone cytotoxicity and effect on the enzymatic activity of thioredoxin reductase and glutathione reductase (2014), Eur. J. Med. Chem., 84, 537-544 .
[Sasoni 2016] Sasoni, N.; Iglesias, A.A.; Guerrero, S.A.; Arias, D.G. Functional thioredoxin reductase from pathogenic and free-living Leptospira spp. (2016), Free Radic. Biol. Med., 97, 1-13 .
[Wang 2013] Wang, P.; Wu, Y.; Li, X.; Ma, X.; Zhong, L. Thioredoxin and thioredoxin reductase control tissue factor activity by thiol redox-dependent mechanism (2013), J. Biol. Chem., 288, 3346-3358 .
[Choi 2016] Choi, A.R.; Kim, M.S.; Kang, S.G.; Lee, H.S. Dimethyl sulfoxide reduction by a hyperhermophilic archaeon Thermococcus onnurineus NA1 via a cysteine-cystine redox shuttle (2016), J. Microbiol., 54, 31-38 .
[Temel 2017] Temel, Y.; Kufrevioglu, Ã.; Ciftci, M. Investigation of the effects of purification and characterization of turkey (Meleagris gallopavo) liver mitochondrial thioredoxin reductase enzyme and some metal ions on enzyme activity (2017), Turk. J. Chem., 41, 48-60 .
[Kashima 2003] Kashima, Y.; Ishikawa, K. A hyperthermostable novel protein-disulfide oxidoreductase is reduced by thioredoxin reductase from hyperthermophilic archaeon Pyrococcus horikoshii (2003), Arch. Biochem. Biophys., 418, 179-185 .
[Jung 2020] Jung, H.-C.; Lim , J.K.; Yang, T.-J.; Kang, S.G.; Lee, H.S. Direct electron transfer between the frhAGB-encoded hydrogenase and thioredoxin reductase in the nonmethanogenic archaeon Thermococcus onnurineus NA1 (2020), Appl. Environ. Microbiol., 86, e02630-19 .
[Shoor 2021] Shoor, M.; Gudim, I.; Hersleth, H.P.; Hammerstad, M. Thioredoxin reductase from Bacillus cereus exhibits distinct reduction and NADPH-binding properties (2021), FEBS open bio, 11, 3019-3031 .
[Ren 2018] Ren, X.; Zou, L.; Lu, J.; Holmgren, A. Selenocysteine in mammalian thioredoxin reductase and application of ebselen as a therapeutic (2018), Free Radic. Biol. Med., 127, 238-247 .
[Liao 2017] Liao, X.; Yang, F.; Li, H.; So, P.K.; Yao, Z.; Xia, W.; Sun, H. Targeting the thioredoxin reductase-thioredoxin system from Staphylococcus aureus by silver ions (2017), Inorg. Chem., 56, 14823-14830 .
[Cao 2020] Cao, X.; Lilla, S.; Cao, Z.; Pringle, M.A.; Oka, O.B.V.; Robinson, P.J.; Szmaja, T.; van Lith, M.; Zanivan, S.; Bulleid, N.J. The mammalian cytosolic thioredoxin reductase pathway acts via a membrane protein to reduce ER-localised proteins (2020), J. Cell Sci., 133, jcs241976 .